Tungsten Compounds
Homo sapiens, Comparative Toxicogenomics Database, MeSH D017973

Tungsten Compounds results in increased expression of mRNA:
- ABL2, AMZ2, BEX2, BLTP3B, CXCL2, CXCL5, CXCL8, CYP4B1, DDIT3, DLK1, ERGIC1, ETNK1, FBXO11, G0S2, GDF15, GPNMB, H2BC12, HEY1, HMOX1, IL13RA2, IL1A, IL1B, IL24, ILF3-DT, KBTBD8, MAP1LC3B, MCTP1, MMP10, MMP3, MTMR1, NHERF1, OLAH, OLMALINC, PAG1, PAXBP1, SBSN, SERPINB2, SLC3A2, SLC7A7, SMG1P1, SNHG5, SNHG7, SNORD68, STEAP1, STEAP1B, STX3, THBD, TM4SF19, TRIB3, UTP25, VGF, WASH5P, WWP2, ZNF30 (PMID 28666766)
- FOS, GSTA1, MT2A (PMID 14971665)

Tungsten Compounds results in decreased expression of mRNA:
- ATP8B4, C11orf96, CCL2, CCN4, CD248, CFTR, CHRM2, COL1A1, COL1A2, COL3A1, COLEC12, CTHRC1, CXCL12, DACH1, DENND2A, DIO2, EGR3, EPHA4, FOS, IFIT1, INMT, INSC, LAMA5, LINC01119, LUM, MEIS2, MFAP4, MXRA5, PCDH20, PCDH7, PDE5A, PDGFRL, RARRES1, RASL12, RGCC, SCG2, SEMA4D, SLCO2A1, SPRY1, SUSD2, SYTL2, THBS1, TMEM100, TMOD1, VWA5A (PMID 28666766)
